Type: protein
Organism: Homo sapiens

Curated causal relations that act on it:
1. HSPG2 (Basement membrane-specific heparan sulfate proteoglycan core protein) up-regulates [this protein] by binding.
  Evidence (PMID 11865065; Homo sapiens): We demonstrate here that cptpsigma is a heparin-binding protein and that its basal lamina ligands include the heparan sulfate proteoglycans (hspgs) agrin and collagen xviii.
2. LRFN5 (Leucine-rich repeat and fibronectin type-III domain-containing protein 5) up-regulates the activity of [this protein] by binding.
  Evidence (PMID 27225731; Homo sapiens): SALM5 trans-synaptically interacts with LAR-RPTPs in a splicing-dependent manner to regulate synapse development. we identified LAR-RPTPs as novel ligands of SALM5 that mediates SALM5-dependent presynaptic differentiation in a splicing-dependent manner. Our data indicate that SALM5 interacts with all three known LAR-RPTPs—LAR, PTPδ, and PTPσ (Fig. 1).

Regulated entity: PTPRS
Identifier: Q13332
Protein name: Receptor-type tyrosine-protein phosphatase S